Phosphoglycerate mutase 1 (PGAM1, UniProt P18669)

Organism: Homo sapiens
EC: 3.1.3.13; 5.4.2.11; 5.4.2.4

Function
Interconversion of 3- and 2-phosphoglycerate with 2,3-bisphosphoglycerate as the primer of the reaction. Can also catalyze the reaction of EC 5.4.2.4 (synthase) and EC 3.1.3.13 (phosphatase), but with a reduced activity.

Reactions catalysed
2,3-Diphosphoglyceric acid + Water <=> 3-Phosphoglyceric acid + Phosphate